Caption: Photobiological H2 production by heterocyst-forming cyanobacteria. Vegetative cells of cyanobacteria produce carbohydrates (CH2O) by oxygenic photosynthesis (the Calvin cycle). Under nitrogen-limited conditions, a subset of cells forms developmentally specialized heterocysts that do not produce O2 because they lack photosystem II activity. Heterocysts are surrounded by peptidoglycan, glycolipid, and polysaccharide layers, which restrict the entry of O2, and a small amount of O2 that diffuses into heterocysts is removed by respiration; thus, the inside of heterocysts is kept microoxic. The microoxic environment protects the O2-labile nitrogenase from inactivation by O2, and the enzyme is utilized for the unidirectional H2 production. Electrons required for nitrogenase reaction depend on sucrose provided by vegetative cells. Sucrose is degraded by the metabolic pathway involving the oxidative pentose phosphate pathway (OPPP), generating NADPH used for the reduction of ferredoxin (Fd) by photosystem I (PSI) and for the formation of ATP by oxidative phosphorylation. ATP is also formed by photophosphorylation involving photosynthetic electron transport system and PSI. In wild-type cells, H2 produced is absorbed by the Hup. By inactivating the gene encoding Hup, the mutant cells can accumulate H2 even in the presence of O2 produced by photosynthesis. By creating selective mutations in the gene encoding nitrogenase, the mutated nitrogenases direct the electron flux through the enzyme selectively toward proton reduction in the presence of N2
Paper: Genetic Engineering of Cyanobacteria to Enhance Biohydrogen Production from Sunlight and Water. Hajime Masukawa, et al. Ambio. 2012 Mar;41(Suppl 2):169-173. PMC3357757, F1
Pathway figure: Photobiological H2 production by heterocyst-forming cyanobacteria
